6-trans-tridecenoyl-CoA (cpd34453) in ModelSEED biochemistry

formula C34H54N7O17P3S, charge -4, mass 957.819; SMILES CCCCCC/C=C/CCCCC(=O)SCCNC(=O)CCNC(=O)[C@H](O)C(C)(C)COP(=O)([O-])OP(=O)([O-])OC[C@H]1O[C@@H](n2cnc3c(N)ncnc32)[C@H](O)[C@@H]1OP(=O)([O-])[O-]; InChIKey UUIVZEBYPBPKLL-HMXWSVNBSA-J

Synonyms: 6E-tridecenoyl-CoA

MetaCyc CPD-15651

Formed in:
- 2 H2O + 2 NAD + 2 O2 + 2 CoA + 10-trans-heptadecenoyl-CoA => 2 NADH + 2 Acetyl-CoA + 2 H2O2 + 2 H+ + 6-trans-tridecenoyl-CoA (rxn42747)
Consumed in:
- O2 + 6-trans-tridecenoyl-CoA => H2O2 + 2-trans-6-trans-tridecadienoyl-CoA (rxn45137)